# reduced ferredoxin:dinitrogen oxidoreductase (ATP-hydrolysing)
KEGG reaction R00002

Equation:
16 ATP + 16 H2O + 8 Reduced ferredoxin <=> 8 e- + 16 Orthophosphate + 16 ADP + 8 Oxidized ferredoxin

Compounds:
* H2O (C00001, H2O)
* ATP (C00002, C10H16N5O13P3)
* ADP (C00008, C10H15N5O10P2)
* Orthophosphate (C00009, H3PO4)
* Reduced ferredoxin (C00138)
* Oxidized ferredoxin (C00139)
* e- (C05359)

Substrate-product pairs:
* ATP / ADP (RC00002)

Enzymes:
* 1.18.3.1 Transferred to (EC 1.18.6.1)

Comment:
* a part of multi-step reaction (see R05185, R00002+R00067+R00153+R02802+R04782)
